# hsa-miR-6753-5p

Organism: Mus musculus
Source: miRTarBase
Content: experimentally tested microRNA to target interactions; genes are those of the organism named

Weak evidence from HITS-CLIP聽, PMID 24038734 (1):
Zfp618
